Organism: Oryctolagus cuniculus
Source: PhosphoSitePlus kinase-substrate dataset
Notation: residue and position, then seven residues on each side, with modifiable residues in lower case

Substrates (1):
- GYS1 (glycogen synthase 1): S8 MPLSRTLsVSsLPGL (in vitro, rat kinase)

Kinase: Prkaa1 (protein kinase AMP-activated catalytic subunit alpha 1)
